RHEA:64780: S-benzyl-L-cysteine = benzylthiol + 2-aminoprop-2-enoate

Left side:
- S-benzyl-L-cysteine [S-benzyl-L-cysteine zwitterion]: CHEBI:145803; formula C10H13NO2S, charge 0; SMILES [NH3+][C@@H](CSCc1ccccc1)C(=O)[O-]
Right side:
- benzylthiol [benzyl thiol]: CHEBI:137674; formula C7H8S, charge 0; SMILES SCc1ccccc1
- 2-aminoprop-2-enoate [2-ammonioprop-2-enoate]: CHEBI:76565; formula C3H5NO2, charge 0; SMILES C=C([NH3+])C(=O)[O-]
Reaction SMILES (left to right): [NH3+][C@@H](CSCC1=CC=CC=C1)C(=O)[O-]>>SCC1=CC=CC=C1.C=C([NH3+])C(=O)[O-]
Status: approved, chemically balanced.
Cross-references: MetaCyc RXN-19559
Comment: RHEA:64780 part of RHEA:64756
Specific form of: an S-substituted L-cysteine = a thiol + 2-aminoprop-2-enoate (RHEA:43024)

Literature: PMID:17191898
